ATG4B (ATG4 autophagy related 4 homolog B (S. cerevisiae))
Signalling relations curated in SPIKE. Organism: Homo sapiens.

Upstream: ROS/RNS inhibits (-) the regulation of LC3-PE by ATG4B, acting on ATG4B. oxidation [Scherz-Shouval 2007, PMID 17347651]
Upstream: ROS/RNS inhibits (-) ATG4B. ROS, H2O2 cause oxidation of Cys near catalytic site in Atg4 [Scherz-Shouval 2007, PMID 17347651]
Downstream: ATG4B activates (+) MAP1LC3B by proteolytic processing [Kirisako 2000, PMID 11038174] [Hemelaar 2003, PMID 14530254] [Tanida 2004, PMID 15187094]
Downstream: ATG4B inhibits (-) LC3-PE by proteolytic processing, acting on MAP1LC3B. Atg4B recycles Atg8 by cleavage of the carboxyl termini of Atg8 and its delipidation from PE. [Kirisako 2000, PMID 11038174] [Tanida 2004, PMID 15187094]
Downstream: ATG4B inhibits (-) GATE-16-PE by proteolytic processing, acting on PE [Hemelaar 2003, PMID 14530254] [Tanida 2004, PMID 15187094]
Downstream: ATG4B inhibits (-) GABARAPL1-PE by proteolytic processing, acting on GABARAPL1. delipidates GABARAPL1 and enables recycling [Hemelaar 2003, PMID 14530254] [Chakrama 2010, PMID 20404487]
Downstream: ATG4B inhibits (-) GABARAP-PE by proteolytic processing, acting on GABARAP. delipidation enables recycling of GABARAP [Hemelaar 2003, PMID 14530254] [Tanida 2004, PMID 15187094]
Downstream: ATG4B activates (+) GABARAP by proteolytic processing [Hemelaar 2003, PMID 14530254] [Tanida 2004, PMID 15187094]
Downstream: ATG4B activates (+) GABARAPL1 by mrna stability [Chakrama 2010, PMID 20404487] [Hemelaar 2003, PMID 14530254]
Downstream: ATG4B activates (+) GABARAPL2 by proteolytic processing [Tanida 2004, PMID 15187094] [Hemelaar 2003, PMID 14530254]
Interacts with: MAP1LC3B (IP) [PMID 16169070, 20562859]; ANXA1 (IP) [PMID 20562859]; ATG101 (IP) [PMID 20562859]; GABARAPL2 (IP) [PMID 16169070, 17353931, 20562859]; GABARAP (IP) [PMID 16169070, 20562859]; ULK1 (IP) [PMID 20562859]; C14orf139 (IP) [PMID 16169070]; UVRAG (IP) [PMID 20562859]; GABARAPL1 [PMID 20562859]; AMBRA1 (IP) [PMID 20562859]; MAP1LC3A (Y2H) [PMID 16169070, 20562859]